Pathway figure: Leptin and a schematic representation of leptin-induced signaling pathways
Paper: Role of Leptin and Adiponectin in Carcinogenesis. Agnes Bocian-Jastrzębska, et al. Cancers (Basel). 2023 Sep;15(17). PMC10486522, F1
Possible Homo sapiens genes, matched automatically to the figure's text: IRS1, IRS2, JAK2, SOCS3, CAMKK2, MTOR, STAT3

Caption: Leptin and a schematic representation of leptin-induced signaling pathways. The binding of leptin to its receptor leads to the formation of the ObR/JAK2 complex, which results in phosphorylation (P) and activation of STAT3 and STAT5, which are translocated to the nucleus and activate transcription of target genes, including the gene for SOCS3. Chronic stimulation leads to an increase in SOCS3, which negatively regulates leptin signaling by inhibiting JAK2 activity. JAK2 phosphorylation also leads to activation of SHP2, leading to increased MAPK/ERK1/2 signaling and phosphorylation of IRS1/2, which recruits PI3K to activate downstream signals. mTOR is an important downstream target of PI3K/Akt in the leptin signaling pathway, promoting cell growth and survival. In addition, leptin regulates metabolism through AMPK/ACC signaling in the brain and peripheral organs. AMPK activation may occur via a STAT3-independent signaling pathway. Blocking AMPK activation inhibits the phosphorylation of ACC stimulated by leptin. ACC, acetyl-CoA carboxylase; Akt, protein kinase B; AMPK, 5′-AMP-activated protein kinase; CaMKK2, calcium/calmodulin-dependent protein kinase; ERK, extracellular-signal-regulated kinase; IRS, insulin receptor substrates; JAK2, Janus kinase 2; MAPK, mitogen activated protein kinase; mTOR, the mammalian target of rapamycin; ObR, leptin receptor; PI3K, phosphatidylinositol 3-kinase; SHP2, Src Homology 2 domain; SOCS3, suppressors of cytokine signaling 3; STAT3, activator of transcription 3; STAT5, activator of transcription 5. Black arrows indicate activation of the target protein, whereas a small perpendicular red line at the end of the red lines indicates inhibitory effects. The figure was created by mindthegraph.com (accessed on 6 March 2023)
